One subsystem of Human-GEM, a genome-scale metabolic model of Homo sapiens: 45 reactions and 38 genes.

1. S-Adenosyl-L-homocysteine hydrolase, EC 3.13.2.1
   H2O + SAH -> adenosine + homocysteine  (cytosol)
   Genes: AHCY or AHCYL2
   Evidence: PMID 8093102

2. L-serine hydro-lyase (adding homocysteine, EC 4.2.1.22
   homocysteine + serine -> H2O + L-cystathionine  (cytosol)
   Genes: CBS
   Evidence: PMID 681363

3. L-cystathionine cysteine-lyase (deaminating, EC 4.4.1.1
   H2O + L-cystathionine -> 2-oxobutyrate + cysteine + H+ + NH3  (cytosol)
   Genes: CTH
   Evidence: PMID 10212249, 629532

4. L-Cysteine:2-oxoglutarate aminotransferase, EC 2.6.1.1, 2.6.1.3
   AKG + cysteine <-> glutamate + mercaptopyruvate  (cytosol)
   Genes: GOT1 or GOT2
   Evidence: PMID 7426616, 7719646

5. tyrosine aminotransferase (4-methylthio-2-oxobutanoic acid), EC 2.6.1.5
   4-methylthio-2-oxobutanoic acid + glutamate -> AKG + methionine  (cytosol)
   Genes: TAT

6. L-cysteate:2-oxoglutarate aminotransferase, EC 2.6.1.1, 2.6.1.3
   3-sulfopyruvate + glutamate <-> AKG + L-cysteate  (cytosol)
   Genes: GOT1 or GOT2

7. ATP:L-methionine S-adenosyltransferase, EC 2.5.1.6
   ATP + H2O + methionine -> Pi + PPi + SAM  (cytosol)
   Genes: MAT1A or MAT2A
   Evidence: PMID 7213623

8. aminoacylase (N-acetylmethionine), EC 3.5.1.14
   H2O + N-acetylmethionine <-> acetate + methionine  (cytosol)
   Genes: ACY1
   Evidence: PMID 9518469

9. L-Methionine:oxygen oxidoreductase (deaminating), EC 1.4.3.2
   H2O + methionine + O2 -> 4-methylthio-2-oxobutanoic acid + H+ + H2O2 + NH3  (cytosol)
   Genes: IL4I1

10. glutamine transaminase K (4-methylthio-2-oxobutanoate), EC 2.6.1.117, 2.6.1.64
   4-methylthio-2-oxobutanoic acid + glutamine -> 2-oxoglutaramate + methionine  (cytosol)
   Genes: KYAT1

11. Methionine Transaminase, EC 3.1.1.3
   methionine + pyruvate <-> 4-methylthio-2-oxobutanoic acid + alanine  (cytosol)
   Evidence: PMID 1770796, 3689352, 7848263, 619045

12. Methionine Decarboxylase, EC 3.1.1.3
   4-methylthio-2-oxobutanoic acid + H+ -> CO2 + 3-Methyl-Thio-Propionate  (cytosol)
   Evidence: PMID 100496, 619045

13. 3-mercaptopyruvate:sulfide sulfurtransferase, EC 2.8.1.2
   mercaptopyruvate + sulfite -> pyruvate + thiosulfate  (cytosol)
   Genes: MPST

14. 3-mercaptopyruvate sulfurtransferase (hydrogen-cyanide), EC 2.8.1.2
   hydrogen-cyanide + mercaptopyruvate -> H+ + pyruvate + thiocyanate  (cytosol)
   Genes: MPST

15. peroxidase (thiocyanate), EC 1.11.1.7, 1.2.4.4, 1.8.1.4
   H+ + H2O2 + thiocyanate <-> H2O + hypothiocyanite  (cytosol)
   Genes: EPX or LPO
   Evidence: PMID 11013238, 31989833

16. 3-Mercaptolactate:NAD+ oxidoreductase, EC 1.1.1.27
   3-mercaptolactate + NAD+ <-> H+ + mercaptopyruvate + NADH  (cytosol)
   Genes: LDHA or LDHB

17. thioredoxin-disulfide reductase (NADPH) (cystine), EC 1.8.1.9
   cystine + H+ + NADPH <-> 2 cysteine + NADP+  (cytosol)
   Genes: TXNRD2 or TXNRD3 or TXNRD1
   Evidence: PMID 18042542

18. L-cysteine:NAD+ oxidoreductase, EC 1.8.1.6
   cystine + H+ + NADH <-> 2 cysteine + NAD+  (cytosol)

19. L-cysteine hydrogen-sulfide-lyase (deaminating, EC 4.4.1.1, 4.4.1.13
   cysteine + H2O -> 2 H+ + H2S + NH3 + pyruvate  (cytosol)
   Genes: CTH
   Evidence: PMID 10212249, 629532

20. L-serine hydro-lyase (adding hydrogen sulfide, L-cysteine-forming), EC 4.2.1.22
   H+ + H2S + serine -> cysteine + H2O  (cytosol)
   Genes: CBS
   Evidence: PMID 681363

21. cystine to cysteine conversion
   cystine + 2 GSH <-> 2 cysteine + GSSG  (cytosol)

22. 3-mercaptolactate oxidation
   3-mercaptolactate + cysteine + NAD+ -> 3-mercaptolactate-cysteine-disulfide + H+ + NADH  (cytosol)

23. Formation of Sulfocysteine
   cystine + H+ + sulfite <-> cysteine + S-Sulfo-L-Cysteine  (cytosol)
   Evidence: PMID 2621485

24. Formation of Homocystine
   2 GSH + L-Homocystine <-> GSSG + 2 homocysteine  (cytosol)
   Evidence: PMID 6808450, 24302617

25. 5-methyltetrahydrofolate:L-homocysteine S-methyltransferase, EC 2.1.1.13
   5-methyl-THF + homocysteine -> methionine + THF  (cytosol)
   Genes: MTR
   Evidence: PMID 7961628, 9013615

26. arylesterase (homocysteine-thiolactone), EC 3.1.1.2
   H2O + homocysteine-thiolactone <-> H+ + homocysteine  (cytosol)
   Genes: PON1 or PON3 or PON2
   Evidence: PMID 12234471, 11226414

27. N-acetylglutamate synthase (N-acetyl-L-cystathionine), EC 2.3.1.1
   CoA + H+ + N-acetyl-L-cystathionine <-> acetyl-CoA + L-cystathionine  (mitochondria)
   Genes: NAGS
   Evidence: PMID 7126172

28. N-acetylglutamate synthase (N-acetylmethionine), EC 2.3.1.1
   CoA + H+ + N-acetylmethionine <-> acetyl-CoA + methionine  (mitochondria)
   Genes: NAGS
   Evidence: PMID 12594532, 12459178

29. N-acetylglutamate synthase (N-acetyl-L-cysteine), EC 2.3.1.1
   CoA + H+ + N-acetyl-L-cysteine <-> acetyl-CoA + cysteine  (mitochondria)
   Genes: NAGS
   Evidence: PMID 8898873, 7126172

30. L-Cysteine:2-oxoglutarate aminotransferase, EC 2.6.1.1
   AKG + cysteine <-> glutamate + mercaptopyruvate  (mitochondria)
   Genes: GOT2

31. L-cysteate:2-oxoglutarate aminotransferase, EC 2.6.1.1, 2.6.1.3
   3-sulfopyruvate + glutamate <-> AKG + L-cysteate  (mitochondria)
   Genes: GOT2

32. S-Adenosyl-L-methionine:DNA (cytosine-5-)-methyltransferase, EC 2.1.1.37
   DNA + SAM -> DNA-5-methylcytosine + H+ + SAH  (cytosol)
   Genes: DNMT1 or DNMT3A or DNMT3B

33. 5-methylthio-5-deoxy-D-ribose-1-phosphate ketol-isomerase, EC 5.3.1.23
   methylthioribose-1p -> S-methyl-5-thio-D-ribulose-1-phosphate  (cytosol)
   Genes: MRI1

34. S-methyl-5-thio-D-ribulose-1-phosphate hydro-lyase, EC 4.2.1.109
   S-methyl-5-thio-D-ribulose-1-phosphate -> 2,3-diketo-5-methylthiopentyl-1-phosphate + H2O  (cytosol)
   Genes: APIP

35. Acireductone Synthase, EC 3.1.3.77
   2,3-diketo-5-methylthiopentyl-1-phosphate + H2O -> 1,2-dihydroxy-5-(methylthio)pent-1-en-3-one + Pi  (cytosol)
   Genes: ENOPH1
   Evidence: PMID 21749716

36. acireductone dioxygenase, EC 1.13.11.53
   1,2-dihydroxy-5-(methylthio)pent-1-en-3-one + O2 -> 3-(methylthio)propionic acid + CO + formate + 2 H+  (cytosol)
   Genes: ADI1

37. Acireductone Dixoygenase 1, EC 1.13.11.54
   1,2-dihydroxy-5-(methylthio)pent-1-en-3-one + O2 -> 4-methylthio-2-oxobutanoic acid + formate + 2 H+  (cytosol)
   Genes: ADI1
   Evidence: PMID 21749716

38. thiosulfate:cyanide sulfurtranserase, EC 2.8.1.1
   hydrogen-cyanide + thiosulfate <-> H+ + sulfite + thiocyanate  (mitochondria)
   Genes: TST
   Evidence: PMID 1953758, 9070219

39. Sulfite:oxygen oxidoreductase, EC 1.8.3.1
   H2O + O2 + sulfite -> H2O2 + sulfate  (mitochondria)
   Genes: SUOX
   Evidence: PMID 12763039, 16475804, 17459792

40. dehydroalanine sulfonation (L-cysteate)
   dehydroalanine + NADPH + PAPS -> L-cysteate + NADP+ + PAP  (cytosol)
   Genes: SULT1A3

41. (R)-2-hydroxyacid:NAD+ oxidoreductase, EC 1.1.1.37
   (S)-3-sulfolactate + NAD+ <-> 3-sulfopyruvate + H+ + NADH  (cytosol)
   Genes: MDH1 or MDH1B

42. (R)-2-hydroxyacid:NAD+ oxidoreductase, EC 1.1.1.37
   (S)-3-sulfolactate + NAD+ <-> 3-sulfopyruvate + H+ + NADH  (mitochondria)
   Genes: MDH2

43. S-adenosyl-L-methionine:DNA (cytosine-5-)-methyltransferase, EC 2.1.1.37
   DNA + SAM -> DNA-5-methylcytosine + H+ + SAH  (nucleus)
   Genes: DNMT1 or DNMT3A or DNMT3B

44. L-cystine thiocysteine-lyase (deaminating, EC 4.4.1.1, 4.4.1.13, 4.4.1.35
   cystine + H2O -> H+ + NH3 + pyruvate + thiocysteine  (cytosol)
   Genes: CTH

45. Hypotaurine Oxidase, Extracellular
   2 hypotaurine + O2 -> 2 taurine  (extracellular)

Genes: KYAT1, MAT1A, MAT2A, AHCY, AHCYL2, CBS, CTH, GOT1, GOT2, MTR, ACY1, PON1, PON3, PON2, NAGS, TXNRD2, TXNRD3, TXNRD1, DNMT1, DNMT3A, DNMT3B, SUOX, MRI1, APIP, ENOPH1, ADI1, IL4I1, TAT, MPST, LDHA, LDHB, TST, EPX, LPO, SULT1A3, MDH1, MDH1B, MDH2

Subsystem: Cysteine and methionine metabolism